Pathway figure: Therapeutic potential of TCe6@Cu/TP5 against glioblastoma (GBM)
Paper: Nanomedicine leverages cuproptosis-mediated cGAS-STING activation to enhance antitumor immunity. Chunfei Li, et al. J Nanobiotechnology. 2026;24(NA). PMC13020109, F7
Candidate Homo sapiens genes, from OCR of the figure and alias matching: CGAS, IRF3, CD4, C6, ATP7A, NPS

Caption: The therapeutic potential of TCe6@Cu/TP5 against glioblastoma (GBM).The nanoassembly triggers cuproptosis via mitochondrial Cu accumulation, inducing ATP depletion and ROS generation. Mitochondrial damage releases DNA fragments that activate the cGAS-STING pathway, promoting innate immunity. Concurrent AMPK activation degrades PD-L1, synergizing with TP5-enhanced T cell responses for potent anti-GBM immunotherapy
